Relations of Homo sapiens SLC18A2 in PhosphoSitePlus, through Pathway Commons

SLC18A2 has its phosphorylation controlled by PRKCA [PMID 24321511].